# 2,2-Dimethyl-3-(4-methoxyphenyl)-4-ethyl-8-(1-pyrrolidinylmethyl)-2H-1-benzopyran-7-ol
KEGG compound C15162

## Properties
  Formula: C25H31NO3
  Exact mass: 393.2304
  Mol weight: 393.52

## Cross-references
  PubChem: 17396159
  ChEBI: 79680
  NIKKAJI: J2.793.206A
